Pathway figure: Mechanism underlying PD-L1 upregulation mediated by the senescence-associated secretory phenotype (SASP)
Paper: Immunoregulatory mechanisms in the aging microenvironment: Targeting the senescence-associated secretory phenotype for cancer immunotherapy. Haojun Wang, et al. Acta Pharm Sin B. 2025 Sep;15(9). PMC12491696, F3
Automatic matches of the figure's words to Homo sapiens gene names (unchecked): ATR, ATM, TNF

Caption: Mechanism underlying PD-L1 upregulation mediated by the senescence-associated secretory phenotype (SASP). In the aging microenvironment, ILs and TNF-α regulate the expression of PD-L1 through multiple signaling pathways. IL-6 enhances the expression and stability of CD274 mRNA through the STAT3/c-MYC/miR-25-3p axis; TNF-α upregulates PD-L1 transcription via the NF-κB pathway; IFN-γ activates the JAK–STAT pathway, with STAT1 and IRF-1 promoting PD-L1 transcription, promoting immune evasion in tumor cells
